UMP biosynthesis via salvage pathway in Streptococcus agalactiae serotype III (strain NEM316)

Class: Pyrimidine metabolism

Sub-pathway: UMP from uracil
Step 1 of 1: Uracil phosphoribosyltransferase, gene upp (gbs1635), UniProt P67398, EC 2.4.2.9
  UMP + diphosphate = 5-phospho-alpha-D-ribose 1-diphosphate + uracil [RHEA:13017]
  Cofactors: Mg(2+)
  Regulation: Allosterically activated by GTP.
  Evidence for the pathway: by sequence model

Sub-pathway: UMP from uridine
Step 1 of 1: Uridine kinase, gene udk (gbs0844), UniProt Q8E5Y5, EC 2.7.1.48
  uridine + ATP = UMP + ADP + H(+) [RHEA:16825]
  cytidine + ATP = CMP + ADP + H(+) [RHEA:24674]
  Location: Cytoplasm
  Evidence for the pathway: by sequence model
